Olfr568 (MGI:MGI:3030402)
Organism: Mus musculus
Type: Gene Ontology causal activity model

Annotated activities:
- Or51f2 acts causally upstream of or within sensory perception of smell [PMID 14611657]
- Or51f2 acts causally upstream of or within G protein-coupled receptor signaling pathway [PMID 14611657]
- Or51f2 has olfactory receptor activity [PMID 14611657]
Other statements:
- Or51f2 (located in membrane) [PMID 14611657]